MNXR181960: aldehyde dehydrogenase [NAD(P)+]

Reaction: NADH (MNXM10) + (S)-lactate (MNXM1371363) = methylglyoxal (MNXM310) + NAD(+) (MNXM8) + H2O (WATER)
Not balanced or not checked.
Compounds:
- NADH (MNXM10; chebi:57945), C21H27N7O14P2, charge -2, SMILES NC(=O)C1=CN([C@@H]2O[C@H](COP(=O)([O-])OP(=O)([O-])OC[C@H]3O[C@@H](N4C=NC5=C4N=CN=C5N)[C@H](O)[C@@H]3O)[C@@H](O)[C@H]2O)C=CC1
- (S)-lactate (MNXM1371363; chebi:16651), C3H5O3, charge -1, SMILES C[C@H](O)C(=O)[O-]
- methylglyoxal (MNXM310; chebi:17158), C3H4O2, charge 0, SMILES CC(=O)C=O
- NAD(+) (MNXM8; chebi:57540), C21H26N7O14P2, charge -1, SMILES NC(=O)C1=CC=C[N+]([C@@H]2O[C@H](COP(=O)([O-])OP(=O)([O-])OC[C@H]3O[C@@H](N4C=NC5=C4N=CN=C5N)[C@H](O)[C@@H]3O)[C@@H](O)[C@H]2O)=C1
- H2O (WATER; mnx:WATER), H2O, charge 0, SMILES [H]O[H]
EC numbers: 1.2.1.3 (aldehyde dehydrogenase (NAD(+))); 1.2.1.5 (aldehyde dehydrogenase [NAD(P)(+)])

The same reaction in each source database:
- ModelSEED rxn36652 (aldehyde dehydrogenase [NAD(P)+]; ALDEHYDE DEHYDROGENASE; ALDEHYDE-DEHYDROGENASE-NADORNOP+-RXN.c.metaexp.L-LACTATE_METHYL-GLYOXAL_NAD_NADH; ALDH; Aldehyde dehydrogenase (NAD+); aldehyde:NAD(P)+ oxidoreductase): H2O + NAD + 2-Oxopropanal = NADH + L-Lactate
- ModelSEED rxn38861 (ALDEHYDE DEHYDROGENASE; ALDH; ALDHDEHYDROG-RXN.m.chlamyexp.L-LACTATE_METHYL-GLYOXAL; Aldehyde dehydrogenase (NAD+); aldehyde dehydrogenase [NAD(P)+]; aldehyde:NAD(P)+ oxidoreductase): H2O + NAD + 2-Oxopropanal = NADH + L-Lactate
